Pathway: L-proline biosynthesis
Organism: Dictyoglomus turgidum (strain DSM 6724 / Z-1310)

Class: Amino-acid biosynthesis

Sub-pathway: L-glutamate 5-semialdehyde from L-glutamate
Step 1 of 2: Glutamate 5-kinase, gene proB (Dtur_0834), UniProt B8E032, EC 2.7.2.11
  L-glutamate + ATP = L-glutamyl 5-phosphate + ADP [RHEA:14877]
  Location: Cytoplasm
  Evidence for the pathway: by sequence model
Step 2 of 2: Gamma-glutamyl phosphate reductase, gene proA (Dtur_1303), UniProt B8E0D2, EC 1.2.1.41
  L-glutamate 5-semialdehyde + phosphate + NADP(+) = L-glutamyl 5-phosphate + NADPH + H(+) [RHEA:19541]
  Location: Cytoplasm
  Function: Catalyzes the NADPH-dependent reduction of L-glutamate 5-phosphate into L-glutamate 5-semialdehyde and phosphate. The product spontaneously undergoes cyclization to form 1-pyrroline-5-carboxylate.
  Evidence for the pathway: by sequence model
